Organism: Mus musculus
Source: miRTarBase
Content: experimentally tested microRNA to target interactions; genes are those of the organism named

Weak evidence from HITS-CLIP, PMID 23142080 (3):
- Cd8b1 (CD8 subunit beta 1)
- Trip12 (thyroid hormone receptor interactor 12)
- Xk (X-linked Kx blood group antigen, Kell and VPS13A binding protein)

Weak evidence from HITS-CLIP, PMID 23597149 (4):
Proser3, Slc8a1, Trpc7, Zscan29

Weak evidence from HITS-CLIP, PMID 25083871 (4):
- Btaf1 (B-TFIID TATA-box binding protein associated factor 1)
- Ehhadh (enoyl-Coenzyme A, hydratase/3-hydroxyacyl Coenzyme A dehydrogenase)
- Lrtm1 (leucine-rich repeats and transmembrane domains 1)
- Slc31a2 (solute carrier family 31, member 2)

microRNA: mmu-miR-669a-5p
